Reaction: [1,4-(N-acetyl-beta-D-glucosaminyl)]n glycanohydrolase
KEGG reaction R01206

Equation:
Chitin + H2O <=> N-Acetyl-D-glucosamine + Chitin

Compounds:
  H2O (C00001, H2O)
  N-Acetyl-D-glucosamine (C00140, C8H15NO6)
  Chitin (C00461, (C8H13NO5)n)

Substrate-product pairs:
  N-Acetyl-D-glucosamine / Chitin (RC00467)

Pathways:
  Amino sugar and nucleotide sugar metabolism (map00520)
  Metabolic pathways (map01100)

Enzymes:
  chitinase (EC 3.2.1.14)
  exo-chitodextrinase (reducing end) (EC 3.2.1.231)

Orthologs:
  chitinase (K01183): human CHI3L1, CHI3L2, CHIT1, CHIA; budding yeast CTS2, CTS1; Arabidopsis AT1G56680, CHI, AT2G43580, AT2G43590, AT2G43600, AT2G43610, AT2G43620, AT3G47540, EP3, AT4G19720, AT4G19730, AT4G19750, AT4G19760, AT4G19800, ChiC, AT4G19820, CHIA
  bifunctional chitinase/lysozyme (chiA, K13381): E. coli chiA
  basic endochitinase B (CHIB, K20547): Arabidopsis HCHIB
  exo-chitodextrinase (reducing end) (CHA1, K29107)

Comment:
  Same as: R06081
